Trimegestone (USAN/INN)
KEGG drug D06235

[Properties]
* Formula: C22H30O3
* Exact mass: 342.2195
* Mol weight: 342.47

[Efficacy]
* Contraceptive, Replenisher (progesterone)

[Targets]
* NR3C3 (PGR)

[Pathways of the targets]
* Oocyte meiosis (hsa04114)
* Progesterone-mediated oocyte maturation (hsa04914)
* Estrogen signaling pathway (hsa04915)

[Classification]
* Target-based classification of drugs > Nuclear receptors > Estrogen like receptors > 3-Ketosteroid receptor > NR3C3 (PGR)

[Comment]
* Progestin

[Cross-references]
* CAS: 74513-62-5
* PubChem: 47207893
* LigandBox: D06235
* NIKKAJI: J431.775K
